EC 2.5.1.45: homospermidine synthase (spermidine-specific)

Class: Transferases (EC 2.-.-.-) > Transferring alkyl or aryl groups, other than methyl groups (EC 2.5.-.-) > Transferring alkyl or aryl groups, other than methyl groups (EC 2.5.1.-)
Reaction catalysed:
- putrescine + spermidine = sym-homospermidine + propane-1,3-diamine
Rhea reactions: putrescine + spermidine = sym-homospermidine + propane-1,3-diamine (RHEA:11236)
Comments:
- A eukaryotic enzyme found in plants.
- The reaction occurs in three steps, with some of the intermediates presumably remaining enzyme-bound: (1) NAD(+)-dependent dehydrogenation of spermidine to dehydrospermidine. (2) Attack by water forming 4-aminobutanal (and releasing propane-1,3-diamine). (3) Condensation of 4-aminobutanal with purescine, which forms homospermidine and restores NAD(+).
- This enzyme is more specific than EC 2.5.1.44, which is found in bacteria, as it cannot use putrescine as donor of the 4-aminobutyl group.
- Forms part of the biosynthetic pathway of the poisonous pyrrolizidine alkaloids of the ragworts (Senecio).
Cofactors recorded on its proteins: NAD(+) (3)
Pathways recorded on its proteins:
- Alkaloid biosynthesis; pyrrolizidine alkaloid biosynthesis (3)

Swiss-Prot proteins (3 in 2 organisms):
- Senecio vernalis (Spring groundsel): HSS1 (Q9SC13), P60038
- Senecio vulgaris (Common groundsel): HSS1 (Q9M4B0)
